Simplified representation of the PI3K-AKT-mTOR pathway in pancreatic neuroendocrine tumours
Long-term acquired everolimus resistance in pancreatic neuroendocrine tumours can be overcome with novel PI3K-AKT-mTOR inhibitors. Timon Vandamme, et al. Br J Cancer. 2016 Mar 15;114(6):650-658. PMC4800296, F1

Simplified representation of the PI3K-AKT-mTOR pathway in pancreatic neuroendocrine tumours. Constitutional activation of the pathway (A) and its response to rapalogues (B), ATP-competitive inhibitors (C) and dual PI3K-mTOR inhibitors (D) is shown. Red full lines describe an increase and red dashed lines show a decrease of feedback under different conditions. A detailed description can be found in the text.

Possible Homo sapiens genes, matched automatically to the figure's text: IRS1, PTEN, RHEB, MTOR, RICTOR, TSC2, TSC1, GRB10
Possible Mus musculus genes, matched automatically to the figure's text: tk, Irs1, Pten, ras, Rheb, Mtor, Rictor, Tsc2, Tsc1, Grb10
